MNXR170980: reaction in the MetaNetX namespace

Reaction: AH2 + all-trans-3,4-didehydroretinol = A + all-trans-3,4-didehydro-13,14-dihydroretinol
Not balanced or not checked.
Compounds:
- AH2 (MNXM1105763; chebi:17499), H4*, charge 0, SMILES [H][*]([H])([H])[H]
- all-trans-3,4-didehydroretinol (MNXM731526; chebi:132246), C20H28O, charge 0, SMILES CC1=C(/C=C/C(C)=C/C=C/C(C)=C/CO)C(C)(C)CC=C1
- A (MNXM35; chebi:13193), H4*, charge 0, SMILES [H][*]([H])([H])[H]
- all-trans-3,4-didehydro-13,14-dihydroretinol (MNXM746690; chebi:142226), C20H30O, charge 0, SMILES CC1=C(/C=C/C(C)=C/C=C/C(C)CCO)C(C)(C)CC=C1

The same reaction in each source database:
- Rhea 57736: all-trans-3,4-didehydro-13,14-dihydroretinol + A = all-trans-3,4-didehydroretinol + AH2
